Organism: Mus musculus

Ligands in cell-cell communication lists:
- Acetylcholine: listed by MEBOCOST; metabolite transporter
- Choline: listed by MEBOCOST; metabolite transporter
- Norepinephrine: listed by MEBOCOST; metabolite transporter
- Prostaglandin E2: listed by MEBOCOST; metabolite transporter
- Prostaglandin F2a: listed by MEBOCOST; metabolite transporter
- Serotonin: listed by MEBOCOST; metabolite transporter
- Spermine: listed by MEBOCOST; metabolite transporter

Receptor: Slc22a1
Protein name: Solute carrier family 22 member 1